Regulated operon: murAA
Organism: Bacillus subtilis 168
Source: DBTBS 4.1

Genes
Genes Synonyms Direction Genome position Function COG ID
murAA murA - 3777949..3779259 COG0766M

Operon evidence: Genome analysis
Reference: Presecan E, et al. (1997), Genbank Z81356

Promoters

No Data

Terminator

Terminator sequence Absolute position Position from stop codon Free energy [kcal/mol] Downstream of
GAAAATCAGTATGTCACTCTGGCATACTGGTTTTTTATTTTTTGT
     >>>>>>>>>>>   <<<<<<<<<<<
3777911..3777935
14..38
-15.0
murAA
